Hic1 (hypermethylated in cancer 1)
Mus musculus, TRRUST v2

Content: regulatory links found by sentence-based text mining and checked by hand

Activated targets (1):
- Atoh1 (atonal bHLH transcription factor 1): PMID 18347096

Repressed targets (1):
- Efna1 (ephrin A1): PMID 20154726
